6-Thioinosine-5'-monophosphate
KEGG compound C04646
Also called: 9-(5-Phospho-1-ribofuranosyl)-6-mercaptopurine

Properties:
Formula: C10H13N4O7PS
Exact mass: 364.0243
Mol weight: 364.27

Reactions:
6-Mercaptopurine + 5-Phospho-alpha-D-ribose 1-diphosphate <=> 6-Thioinosine-5'-monophosphate + Diphosphate (R08237, EC 2.4.2.8)
6-Thioinosine-5'-monophosphate + S-Adenosyl-L-methionine <=> 6-Methylthiopurine 5'-monophosphate ribonucleotide + S-Adenosyl-L-homocysteine (R08239, EC 2.1.1.67)
6-Thioinosine-5'-monophosphate + NAD+ + H2O <=> 6-Thioxanthine 5'-monophosphate + NADH + H+ (R08240, EC 1.1.1.205)
6-Thioinosine-5'-monophosphate + ATP <=> 6-Mercaptopurine ribonucleoside 5'-diphosphate + ADP (R08241, EC 2.7.4.-)
6-Mercaptopurine ribonucleoside triphosphate + H2O <=> 6-Thioinosine-5'-monophosphate + Diphosphate (R08243, EC 3.6.1.66)

Pathways:
Drug metabolism - other enzymes (map00983)

Cross-references:
CAS: 53-83-8
PubChem: 7235
ChEBI: 2332
J-GLOBAL: J213.539F
